Kinetic measurements of one enzymatic reaction
Homo sapiens: Hexosyltransferases (EC 2.4.1). Source: Oligosaccharide specificity of normal human hepatocyte alpha 1-3 fucosyltransferase (PMID 8323955).
  forward direction; tissue hepatocyte; pH 7.5, 37 °C; concentration(GDP-L-fucose) 2.7e-05 M, Km(3'-Sialyl-N-acetyllactosamine) 0.00065 M, concentration(3'-Sialyl-N-acetyllactosamine) 0.0005 to 0.017 M

Reaction: GDP-L-fucose + 3'-Sialyl-N-acetyllactosamine <-> GDP + 3'-Sialyl-1,4-beta-D-galactosyl-(alpha-1,3-L-fucosyl)-N-acetyl-D-glucosamine (SABIO-RK)
MetaNetX Reaction: MNXR132378